RHEA:77447: 4-methoxybenzaldehyde + hydrogen cyanide = (2S)-2-hydroxy-2-(4-methoxyphenyl)acetonitrile

Left side:
- 4-methoxybenzaldehyde [p-methoxybenzaldehyde]: CHEBI:28235; formula C8H8O2, charge 0; SMILES COc1ccc(C=O)cc1
- hydrogen cyanide: CHEBI:18407; formula CHN, charge 0; SMILES C#N
Right side:
- (2S)-2-hydroxy-2-(4-methoxyphenyl)acetonitrile: CHEBI:197328; formula C9H9NO2, charge 0; SMILES COc1ccc([C@H](O)C#N)cc1
Reaction SMILES (left to right): [H]C(=O)C1=CC=C(OC)C=C1.C#N>>COC1=CC=C([C@H](O)C#N)C=C1
Status: approved, chemically balanced.
Gene Ontology function: GO:0052892 aromatic (S)-hydroxynitrile lyase activity
Comment: Published in: Förster S., Roos J., Effenberger F., Wajant H. and Sprauer A. The first recombinant hydroxynitrile lyase and its application in the synthesis of (S)-cyanohydrins. Angew. Chem. Int. Ed. Engl. 35:437-439 (1996) DOI=10.1002/anie.199604371 Schmidt, M., Herve, S., Klempier, N. and Griengl, H. Preparation of optically active cyanohydrins using the (S)-hydroxynitrile lyase from Hevea brasiliensis. Tetrahedron 52 (1996) 7833–7840 DOI=10.1016/0040-4020(96)00354-7
Specific form of: an aromatic (S)-hydroxynitrile = an aromatic aldehyde + hydrogen cyanide (RHEA:54660)

Enzymes curated in Swiss-Prot (2 proteins, 2 organisms):
- Hevea brasiliensis (Para rubber tree) (Siphonia brasiliensis): HNL, (S)-hydroxynitrile lyase (P52704; experimental)
- Manihot esculenta (Cassava) (Jatropha manihot): HNL, (S)-hydroxynitrile lyase (P52705; experimental)
